EC 3.4.24.40: serralysin (BRENDA) (part 2 of 3)
Reaction: Preferential cleavage of bonds with hydrophobic residues in P1'

Bae, K.H.; Kim, I.C.; Kim, K.S.; Shin, Y.C.; Byun, S.M. The Leu-3 residue of Serratia marcescens metalloprotease inhibitor is important in inhibitory activity and binding with Serratia marcescens metalloprotease (1998), Arch. Biochem. Biophys., 352, 37-43.
Organisms: Serratia marcescens
Substrates and products: azocasein + H2O -> ?; N-alpha-benzoyl-DL-arginine-p-nitroanilide + H2O -> N-alpha-benzoyl-DL-arginine + 4-nitroaniline (artificial substrate BAPNA)
Inhibitors (-): L3A SmaPI (mutant inhibitor); L3D SmaPI (mutant inhibitor); L3F SmaPI (mutant inhibitor); L3G SmaPI (mutant inhibitor); L3I SmaPI (mutant inhibitor); L3K SmaPI (mutant inhibitor); L3P SmaPI (mutant inhibitor); SmaPI (Serratia marcescens metalloprotease inhibitor, wild-type); SmaPIAddA (mutant inhibitor); SmaPIDelG (mutant inhibitor); SmaPIDelG1-L3 (mutant inhibitor); SmaPIDelG1-S2 (mutant inhibitor)
Ki: 0.000713 mM for SmaPI (pH 7.0, 25°C, wild-type inhibitor); 0.000723 mM for L3I SmaPI (pH 7.0, 25°C, mutant inhibitor); 0.000725 mM for SmaPIDelG1 (pH 7.0, 25°C, mutant inhibitor); 0.000728 mM for SmaPIAddA (pH 7.0, 25°C, mutant inhibitor); 0.000736 mM for SmaPIDelG1-S2 (pH 7.0, 25°C, mutant inhibitor); 0.000791 mM for L3F SmaPI (pH 7.0, 25°C, mutant inhibitor); 0.000903 mM for L3DSmaPI (pH 7.0, 25°C, mutant inhibitor); 0.000958 mM for L3P SmaPI (pH 7.0, 25°C, mutant inhibitor); 0.00107 mM for L3G SmaPI (pH 7.0, 25°C, mutant inhibitor); 0.00184 mM for L3K SmaPI (pH 7.0, 25°C, mutant inhibitor); 0.00217 mM for L3D SmaPI (pH 7.0, 25°C, mutant inhibitor); 0.00274 mM for SmaPIDelG1-L3 (pH 7.0, 25°C, mutant inhibitor)
Names used: Serratia marcescens metalloprotease; SMP

Louis, D.; Bernillon, J.; Wallach, J.M. Specificity of Pseudomonas aeruginosa serralysin revisited, using biologically active peptides as substrates (1998), Biochim. Biophys. Acta, 1387, 378-386.
Organisms: Pseudomonas aeruginosa
Substrates and products: angiotensin I + H2O -> DRVY + IHPFLHL + DRVYI + HPFHL; angiotensin II + H2O -> ?; Fibronectin + H2O -> ?; peptide 6A + H2O -> ?; substance P + H2O -> RPKPQQFFG + LM-NH2 + RPKPQQFF + GLM-NH2 + RPKQQF + FGLM-NH2; substance P 1-7 + H2O -> ?; substance P 1-9 + H2O -> RPKP + QQFFG + RPKQQ + FFG; substance P 7-11 + H2O -> ?; substance P 8-11 + H2O -> ?; substance P(free acid) + H2O -> RPKPQQFFG + LM + RPKPQQFF + GLM + RPKQQF + FGLM
Metals and ions: Zn2+ (Zn2+ is bound at the active site)
kcat: 0.02 s-1 for substance P 8-11 (pH 8.6, 30°C); 0.038 s-1 for peptide 6A (pH 8.6, 30°C); 0.08 s-1 for substance P 7-11 (pH 8.6, 30°C); 0.53 s-1 for angiotensin II (pH 8.6, 30°C); 1.52 s-1 for angiotensin I (pH 8.6, 30°C); 2.94 s-1 for angiotensin I (pH 8.6, 30°C); 6.08 s-1 for angiotensin II (pH 8.6, 30°C); 33 s-1 for substance P 1-7 (pH 8.6, 30°C); 56 s-1 for substance P 1-9 (pH 8.6, 30°C); 160 s-1 for substance P(free acid) (pH 8.6, 30°C)
Molecular weight: 49500 Da (commercial preparation, SDS-PAGE)
Names used: Alkaline protease; AP

Louis, D.; Bernillon, J.; Wallach, J.M. Use of a 49-peptide library for a qualitative and quantitative determination of pseudomonal serralysin specificity (1999), Int. J. Biochem. Cell Biol., 31, 1435-1441.
Organisms: Pseudomonas aeruginosa
Metals and ions: Zn2+ (zinc-dependent metalloprotease)
Molecular weight: 49500 Da (commercial preparation, SDS-PAGE)
Application: medicine (enzyme is one of the virulence factors of the opportunistic pathogen which causes severe and lethal infections in patients with underlying diseases, implicated in the hydrolysis of many biologically active proteins)
Names used: AP; pseudomonal serralysin; Pseudomonas alkaline protease

Krunkosky, T.M.; Maruo, K.; Potempa, J.; Jarrett, C.L.; Travis, J. Inhibition of tumor necrosis factor-alpha-induced RANTES secretion by alkaline protease in A549 cells (2005), Am. J. Respir. Cell Mol. Biol., 33, 483-489.
Organisms: Pseudomonas aeruginosa
Protein: ATCC 22248
Natural substrates and products: inhibits cytokine-induced signaling in A549 pulmonary epithelial cells
Application: medicine (inhibition of tumor necrosis factor-alpha-induced RANTES secretion)

Leopold, I.; Fricke, B. Inhibition, reactivation, and determination of metal ions in membrane metalloproteases of bacterial origin using high-performance liquid chromatography coupled on-line with inductively coupled plasma mass spectrometry (1997), Anal. Biochem., 252, 277-285.
Organisms: Pseudomonas aeruginosa
Substrates and products: 125I-insulin + H2O -> ?; azocasein + H2O -> ?
Metals and ions: Zn2+ (one Zn2+ per protein molecule)
Inhibitors (-): 1,10-phenanthroline (30 min, room temperature, pH 7.5, complete and irreversible inhibition in a concentration range below 1 mM); EDTA (30 min, room temperature, pH 7.5, complete inhibition in a concentration range below 1 mM)
Purification: metal chelate chromatography with copper and hydrophobic interaction chromatography, dialysis

Shibuya, Y.; Yamamoto, T.; Morimoto, T.; Nishino, N.; Kambara, T.; Okabe, H. Pseudomonas aeruginosa alkaline proteinase might share a biological function with plasmin (1991), Biochim. Biophys. Acta, 1077, 316-324.
Organisms: Pseudomonas aeruginosa
Substrates and products: Fibrin + H2O -> ?; Fibrinogen + H2O -> ?; Pro-Phe-Arg-4-methylcoumaryl-7-amide + H2O -> ?; Suc-Leu-Leu-Val-Tyr-4-methylcoumaryl-7-amide + H2O -> ?; t-butyloxycarbonyl-Leu-Ser-Thr-Arg-4-methylcoumaryl-7-amide + H2O -> ?; t-butyloxycarbonyl-Met-Thr-Arg-4-methylcoumaryl-7-amide + H2O -> ?; t-butyloxycarbonyl-Phe-Ser-Arg-4-methylcoumaryl-7-amide + H2O -> ?; t-butyloxycarbonyl-Val-Leu-Lys-4-methylcoumaryl-7-amide + H2O -> ?; t-butyloxycarbonyl-Val-Pro-Arg-4-methylcoumaryl-7-amide + H2O -> ?
Metals and ions: Zn2+
Inhibitors (-): 1,10-phenanthroline (pH 7.8, 37°C, 1 mM 66% inhibition, 3mM 90% inhibition); Ac-Val-Leu-Lys-4-mercaptoanilide (pH 7.8, 37°C, 0.2 mM 69% inhibition, 0.3 mM complete inhibition); not inhibited by chloromethylketone or hydroxamate
KM: 0.021 mM for t-butyloxycarbonyl-Val-Leu-Lys-4-methylcoumaryl-7-amide (pH 7.8, 37°C)
Molecular weight: 57000 Da (SDS-PAGE)
Purification: HPLC
Application: medicine (anti-coagulant activity in human plasma)

Chessa, J.P.; Petrescu, I.; Bentahir, M.; Van Beeumen, J.; Gerday, C. Purification, physico-chemical characterization and sequence of a heat labile alkaline metalloprotease isolated from a psychrophilic Pseudomonas species (2000), Biochim. Biophys. Acta, 1479, 265-274.
Organisms: Pseudomonas sp., Pseudomonas sp. TAC-II-18
Substrates and products: azocasein + H2O -> ? [Pseudomonas sp., Pseudomonas sp. TAC-II-18]
Metals and ions: Ca2+ (stabilizing) [Pseudomonas sp.]; Zn2+ [Pseudomonas sp.]
Inhibitors (-): 1,10-phenanthroline [Pseudomonas sp.]; EDTA (10 mM, pH 8, strong inhibition) [Pseudomonas sp.]; EGTA (10 mM, pH 8, strong inhibition) [Pseudomonas sp.]; HgCl2 (complete inhibition) [Pseudomonas sp.]; not inhibited by dithiothreitol, PMSF and DFP [Pseudomonas sp.]
Specific activity: 113 U/mg, one unit gives an increase of 0.01 absorbance at 366 nm, excess of azocasein in 20 mM Tris, 1 mM CaCl2, pH 8 [Pseudomonas sp.]
Localisation: extracellular [Pseudomonas sp.]
Molecular weight: 48690 Da (electrospray mass spectrometry) [Pseudomonas sp.]; 48690 Da (calculated) [Pseudomonas sp.]; 48730 Da (electrospray mass spectrometry) [Pseudomonas sp.]; 48770 Da (electrospray mass spectrometry) [Pseudomonas sp.]
pH optimum: 9-10 [Pseudomonas sp.]
Temperature optimum: 4 °C (highest acitivity after 4 days of culture) [Pseudomonas sp.]
Thermal stability: 45 °C (50% activity after 20 min) [Pseudomonas sp.]
Names used: psychrophilic alkaline metalloprotease (PAP) [Pseudomonas sp.]

Baumann, U.; Wu, S.; Flaherty, K.M.; McKay, D.B. Three-dimensional structure of the alkaline protease of Pseudomonas aeruginosa: a two-domain protein with a calcium binding parallel beta roll motif (1993), EMBO J., 12, 3357-3364.
Organisms: Pseudomonas aeruginosa
Metals and ions: Zn2+
Localisation: extracellular
Crystal structure: two-domain protein with a calcium binding parallel beta roll motif, 1.64A by multiple isomorphous replacement and non-crystallographic symmetry averaging between different crystal forms, crystallization at 4 and 18 °C, spanning pH range of 3-9

Kharazmi, A.; Doring, G.; Hoiby, N.; Valerius, N.H. Interaction of Pseudomonas aeruginosa alkaline protease and elastase with human polymorphonuclear leukocytes in vitro (1984), Infect. Immun., 43, 161-165.
Organisms: Pseudomonas aeruginosa
Substrates and products: casein + H2O -> ?; Gelatin + H2O -> ?
Localisation: extracellular
pH optimum: 9-10
Purification: ammonium sulfate precipitation, gel filtration, chromatography

Horvat, R.T.; Parmely, M.J. Pseudomonas aeruginosa alkaline protease degrades human gamma interferon and inhibits its bioactivity (1988), Infect. Immun., 56, 2925-2932.
Organisms: Pseudomonas aeruginosa
Natural substrates and products: inhibits IFN-gamma antiviral and immunomodulatory activity
Thermal stability: inhibitory activity to IFN-gamma is heat sensitive
Stability: sensitive to trypsin degradation
Application: medicine (inhibits IFN-gamma antiviral and immunomodulatory activity)

Gambello, M.J.; Kaye, S.; Iglewski, B.H. LasR of Pseudomonas aeruginosa is a transcriptional activator of the alkaline protease gene (apr) and an enhancer of exotoxin A expression (1993), Infect. Immun., 61, 1180-1184.
Organisms: Pseudomonas aeruginosa
pH optimum: alkaline pH
Cloning: apr gene requires the lasR gene for transcription

Kim, H.J.; Tamanoue, Y.; Jeohn, G.H.; Iwamatsu, A.; Yokota, A.; Kim, Y.T.; Takahashi, T.; Takahashi, K. Purification and characterization of an extracellular metalloprotease from Pseudomonas fluorescens (1997), J. Biochem., 121, 82-88.
Organisms: Pseudomonas fluorescens, Pseudomonas fluorescens KT1
Protein: KT1 [Pseudomonas fluorescens, Pseudomonas fluorescens KT1]
Substrates and products: t-butyloxycarbonyl-Ala-Gly-Pro-Arg-4-methylcoumaryl-7-amide + H2O -> ? [Pseudomonas fluorescens, Pseudomonas fluorescens KT1]; t-butyloxycarbonyl-Arg-Val-Arg-Arg-4-methylcoumaryl-7-amide + H2O -> ? [Pseudomonas fluorescens, Pseudomonas fluorescens KT1]; t-butyloxycarbonyl-Gln-Ala-Arg-4-methylcoumaryl-7-amide + H2O -> ? [Pseudomonas fluorescens]; t-butyloxycarbonyl-Gln-Arg-Arg-4-methylcoumaryl-7-amide + H2O -> ? [Pseudomonas fluorescens, Pseudomonas fluorescens KT1]; t-butyloxycarbonyl-Glu-Lys-Lys-4-methylcoumaryl-7-amide + H2O -> ? [Pseudomonas fluorescens]; t-butyloxycarbonyl-Gly-Arg-Arg-4-methylcoumaryl-7-amide + H2O -> ? [Pseudomonas fluorescens]; t-butyloxycarbonyl-Gly-Lys-Arg-4-methylcoumaryl-7-amide + H2O -> ? [Pseudomonas fluorescens]; t-butyloxycarbonyl-Leu-Arg-Arg-4-methylcoumaryl-7-amide + H2O -> ? [Pseudomonas fluorescens]; t-butyloxycarbonyl-Leu-Lys-Arg-4-methylcoumaryl-7-amide + H2O -> ? [Pseudomonas fluorescens]; t-butyloxycarbonyl-Leu-Ser-Thr-Arg-4-methylcoumaryl-7-amide + H2O -> ? [Pseudomonas fluorescens, Pseudomonas fluorescens KT1]; t-butyloxycarbonyl-Val-Leu-Lys-4-methylcoumaryl-7-amide + H2O -> ? [Pseudomonas fluorescens, Pseudomonas fluorescens KT1]
Metals and ions: Co2+ [Pseudomonas fluorescens]
Activators (+): t-butyloxycarbonyl-Arg-Val-Arg-Arg-4-methylcoumaryl-7-amide [Pseudomonas fluorescens]
Inhibitors (-): 1,10-phenanthroline (10 mM, strong inhibition at pH 5.5 and pH 8.0 with and without addition of 1 mM Co2+) [Pseudomonas fluorescens]; Bovine pancreatic trypsin inhibitor (0.01 mM, 5% inhibition at pH 5.5) [Pseudomonas fluorescens]; chymostatin (0.1 mM, 18% inhibition at pH 8.0) [Pseudomonas fluorescens]; diisopropylfluorophosphate (1 mM, weak inhibition at pH 5.5 and pH 8.0 with and without addition of 1 mM Co2+) [Pseudomonas fluorescens]; EDTA (10 mM, almost complete inactivation at pH 5.5 and pH 8.0 with and without addition of 1 mM Co2+) [Pseudomonas fluorescens]; Elastatinal (0.1 mM, 11% inhibition at pH 8.0 and without 1 mM Co2+ addition) [Pseudomonas fluorescens]; L-trans-epoxysuccinyl-leucyl-amido-(4-guanido)butane (0.1 mM, 26% inhibition at pH 8.0 and 1 mM Co2+ addition, 26% inhibition at pH 5.5 without addition of 1 mM Co2+) [Pseudomonas fluorescens]; leupeptin (0.1 mM, 10% inhibition at pH 8.0 and 1 mM Co2+ addition, 7% inhibition at pH 8.0 without 1 mM Co2+ addition) [Pseudomonas fluorescens]; N-ethylmaleimide (0.1 mM, 14% inhibition at pH 8.0 and 1 mM Co2+ addition) [Pseudomonas fluorescens]; N-tosyl-L-phenylalanine chloromethyl ketone (0.1 mM, 18% inhibition at pH 8.0) [Pseudomonas fluorescens]; phenyl-methanesulfonyl fluoride (1 mM, 14-17% inhibition at pH 5.5 and pH 8.0 with and without addition of 1 mM Co2+) [Pseudomonas fluorescens]; phosphoramidon (0.1 mM, no inhibition at pH 8.0 and 1 mM Co2+ addition, 25% inhibition at pH 8.0 and 5.5 without addition of 1 mM Co2+) [Pseudomonas fluorescens]; Soybean trypsin inhibitor (0.01 mM, 9% inhibition at pH 5.5) [Pseudomonas fluorescens]
KM: 0.015 mM for t-butyloxycarbonyl-Arg-Val-Arg-Arg-4-methylcoumaryl-7-amide (without Co2+, pH 8.0) [Pseudomonas fluorescens]; 0.016 mM for t-butyloxycarbonyl-Val-Leu-Lys-4-methylcoumaryl-7-amide (without Co2+, pH 8.0) [Pseudomonas fluorescens]; 0.023 mM for t-butyloxycarbonyl-Arg-Val-Arg-Arg-4-methylcoumaryl-7-amide (1 mM Co2+, pH 5.5) [Pseudomonas fluorescens]; 0.023 mM for t-butyloxycarbonyl-Val-Leu-Lys-4-methylcoumaryl-7-amide (1 mM Co2+, pH 8.0) [Pseudomonas fluorescens]; 0.023 mM for t-butyloxycarbonyl-Arg-Val-Arg-Arg-4-methylcoumaryl-7-amide (without Co2+, pH 5.5) [Pseudomonas fluorescens]; 0.035 mM for t-butyloxycarbonyl-Arg-Val-Arg-Arg-4-methylcoumaryl-7-amide (1 mM Co2+, pH 8.0) [Pseudomonas fluorescens]
Specific activity: 3.98 µmol/min/mg (7-amino-4-methyl-coumarin, 37°C, pH 8.0) [Pseudomonas fluorescens]
Localisation: extracellular [Pseudomonas fluorescens]
Subunits: monomer [Pseudomonas fluorescens]
Molecular weight: 46000 Da (gel filtration) [Pseudomonas fluorescens]; 47000 Da (SDS-PAGE) [Pseudomonas fluorescens]
pH optimum: 5.5 (with substrate t-butyloxycarbonyl-Arg-Val-Arg-Arg-4-methylcoumaryl-7-amide in absence and presence of Co2+) [Pseudomonas fluorescens]
pH range: 6-8 (in absence and presence of Co2+) [Pseudomonas fluorescens]; 8-9 (with substrate t-butyloxycarbonyl-Arg-Val-Arg-Arg-4-methylcoumaryl-7-amide in the presence of Co2+) [Pseudomonas fluorescens]
Purification: dialysis against 10 mM N-methyldiethanolamine, DE-52 gel filtration, chelating Sepharose 6B gel filtration, dialysis against 0.02M triethanolamine-HCl buffer [Pseudomonas fluorescens]

Feltzer, R.E.; Gray, R.D.; Dean, W.L.; Pierce, W.M., Jr. Alkaline proteinase inhibitor of Pseudomonas aeruginosa. Interaction of native and N-terminally truncated inhibitor proteins with Pseudomonas metalloproteinases (2000), J. Biol. Chem., 275, 21002-21009.
Organisms: Pseudomonas aeruginosa
Substrates and products: Ac-Pro-Leu-Gly-[2-mercapto-4-methylpentanoyl]-Leu-Gly-OEt + H2O -> ?
Metals and ions: Zn2+
Inhibitors (-): APRin protein (slow binding inhibition, reversible inhibition. and truncated mutants)
Purification: gel filtration
Names used: APR

Hege, T.; Feltzer, R.E.; Gray, R.D.; Baumann, U. Crystal structure of a complex between Pseudomonas aeruginosa alkaline protease and its cognate inhibitor: inhibition by a zinc-NH2 coordinative bond (2001), J. Biol. Chem., 276, 35087-35092.
Organisms: Pseudomonas aeruginosa
Protein: aprA (Q03023)
Metals and ions: Zn2+
Crystal structure: complex with cognate inhibitor AprIn, crystals from vapour diffusion method with sitting or hanging drops, complex with recombinant inhibitor, structure solution using APR coordinates as a search model

Ghigo, J.M.; Wandersman, C. Cloning, nucleotide sequence and characterization of the gene encoding the Erwinia chrysanthemi B374 PrtA metalloprotease: a third metalloprotease secreted via a C-terminal secretion signal (1992), Mol. Gen. Genet., 236, 135-144.
Organisms: Dickeya chrysanthemi, Dickeya chrysanthemi B374
Protein: B374 [Dickeya chrysanthemi, Dickeya chrysanthemi B374]
Localisation: extracellular [Dickeya chrysanthemi]
Molecular weight: 50000 Da (SDS-PAGE) [Dickeya chrysanthemi]
Cloning: expression in Escherichia coli C600, synthesized as a zymogen ProA [Dickeya chrysanthemi]
Names used: PrtA metalloprotease [Dickeya chrysanthemi]

Obernesser, H.J.; Doring, G.; Botzenhart, K. Extracellular toxins of Pseudomonas aeruginosa. I. Purification and characterization of two exoproteases (1981), Zentralbl. Bakteriol. A, A249, 76-88.
Organisms: Pseudomonas aeruginosa, Pseudomonas aeruginosa PA
Protein: PA [Pseudomonas aeruginosa, Pseudomonas aeruginosa PA]
Substrates and products: casein + H2O -> ? [Pseudomonas aeruginosa, Pseudomonas aeruginosa PA]; Gelatin + H2O -> ? [Pseudomonas aeruginosa, Pseudomonas aeruginosa PA]
Inhibitors (-): EDTA (1 mmol, pH 8.1, no inactivation by 0.1 M EDTA) [Pseudomonas aeruginosa]
Localisation: extracellular [Pseudomonas aeruginosa]
Molecular weight: 57000 Da (estimated) [Pseudomonas aeruginosa]
pH optimum: 9-10 [Pseudomonas aeruginosa]
Temperature optimum: 60 °C [Pseudomonas aeruginosa]
pI: 8.5 (isoelectric focusing) [Pseudomonas aeruginosa]; 8.7 (isoelectric focusing) [Pseudomonas aeruginosa]
pH stability: 6-9 (room temperature) [Pseudomonas aeruginosa]
Purification: precipitation with ammonium sulfate and acetone, gel filtration and chromatography [Pseudomonas aeruginosa]
Names used: protease I [Pseudomonas aeruginosa]

Matheson, N.R.; Potempa, J.; Travis, J. Interaction of a novel form of Pseudomonas aeruginosa alkaline protease (aeruginolysin) with interleukin-6 and interleukin-8 (2006), Biol. Chem., 387, 911-915.
Organisms: Pseudomonas aeruginosa
Substrates and products: interleukin-6 + H2O -> ? (complete digestion); interleukin-8 + H2O -> ? (rapid processing to a 72 amino acid form, further degradation is slow)
Variants: enzyme form bearing residues Leu-Lys at the N-terminus, in the absence of calcium far more efficient degradation of interleukins IL-6 and IL-8 than wild-type
Names used: aeruginolysin

Walasek, P.; Honek, J.F. Nonnatural amino acid incorporation into the methionine 214 position of the metzincin Pseudomonas aeruginosa alkaline protease (2005), BMC Biochem., 6, 21.
Organisms: Pseudomonas aeruginosa
Protein: native and recombinant protein
Substrates and products: benzyloxycarbonyl-L-Arg-L-Arg-4-nitroanilide + H2O -> ?
KM: 0.006 mM for benzyloxycarbonyl-L-Arg-L-Arg-4-nitroanilide (recombinant enzyme, pH 7.8); 0.0126 mM for benzyloxycarbonyl-L-Arg-L-Arg-4-nitroanilide (native enzyme, pH 7.8); 0.014 mM for benzyloxycarbonyl-L-Arg-L-Arg-4-nitroanilide (recombinant enzyme labeled with L-difluoromethionine, pH 7.8)
kcat: 0.0073 s-1 for benzyloxycarbonyl-L-Arg-L-Arg-4-nitroanilide (recombinant enzyme labeled with L-difluoromethionine, pH 7.8); 0.01 s-1 for benzyloxycarbonyl-L-Arg-L-Arg-4-nitroanilide (recombinant enzyme, pH 7.8); 0.026 s-1 for benzyloxycarbonyl-L-Arg-L-Arg-4-nitroanilide (native enzyme, pH 7.8)
Variants: recombinant protein labeled with L-difluoromethionine in invariant position of M214 shows little effect on protein structure or function
Subunits: x * 49500, full length mature enzyme, mass spectrometry
Molecular weight: 49500 Da (x * 49500, full length mature enzyme, mass spectrometry)
Names used: AprA

Basu, B.; Apte, S.K. A novel serralysin metalloprotease from Deinococcus radiodurans (2008), Biochim. Biophys. Acta, 1784, 1256-1264.
Organisms: Deinococcus radiodurans
Substrates and products: Gelatin + H2O -> ?; no substrate: casein, bovine serum albumin, lysozyme, lactalbumin, lactoglobulin and thyroglobulin
Metals and ions: Ca2+ (in presence of Ca2+, Zn2+ or Co2+ may recativate EDTA-inactivated protease. Ca2+ concentrations required are between 0.01 mM and 0.1 mM, inhibitory above 0.1 mM); Co2+ (in the presence of Ca2+, restoration of EDTA-inactivied protease. No reactivation in absence of Ca2+); Zn2+ (in the presence of Ca2+, restoration of EDTA-inactivied protease. No reactivation in absence of Ca2+. Inhibitory above 0.025 mM)
Inhibitors (-): 1,10-phenanthroline (complete inhibition); Ca2+ (inhibitory above 0.1 mM); Co2+ (inhibitory above 5 mM); EDTA (complete inhibition); EGTA (complete inhibition); not inhibitory: PMSF, E-64 and pepstatin; Zn2+ (inhibitory above 0.025 mM)
Localisation: extracellular (and intracellular); intracellular (and extracellular)
Subunits: x * 85000, SDS-PAGE
Molecular weight: 85000 Da (x * 85000, SDS-PAGE)
pH optimum: 6.5
pH range: 4.5-9.5
Temperature optimum: 37 °C
Temperature range: 20-50 °C
Names used: DR2310 protease

Dufour, D.; Nicodeme, M.; Perrin, C.; Driou, A.; Brusseaux, E.; Humbert, G.; Gaillard, J.L.; Dary, A. Molecular typing of industrial strains of Pseudomonas spp. isolated from milk and genetical and biochemical characterization of an extracellular protease produced by one of them (2008), Int. J. Food Microbiol., 125, 188-196.
Organisms: Pseudomonas fluorescens
Protein: Q3YAW3
Metals and ions: Ca2+ (required)
Inhibitors (-): dithiothreitol (5 mM, 5% residual activity); EDTA (5 mM, 23% residual activity); EGTA (5 mM, 33% residual activity); NaCl (1 M, 56% residual activity); o-phenanthroline (0.5 mM, 10% residual activity)
Localisation: extracellular
Subunits: x * 45000, SDS-PAGE; the N-terminal amino acid sequence shares 100% identity with the domain 14-34 of extracellular alkaline endoprotease sequences called AprX
Molecular weight: 45000 Da (x * 45000, SDS-PAGE)
pH optimum: 8.5
Temperature optimum: 45 °C
pI: 4 (isoelectric focusing)
Names used: AprX

Wang, F.; Hao, J.; Yang, C.; Sun, M. Cloning, Expression, and Identification of a Novel Extracellular Cold-Adapted Alkaline Protease Gene of the Marine Bacterium Strain YS-80-122 (2010), Appl. Biochem. Biotechnol., 162, 1497-1505.
Organisms: Flavobacterium sp. YS-80-122
Protein: lupA (D0VMS8)
Molecular weight: 49000 Da (SDS-PAGE)
Cloning: recombinantly expressed in Escherichia coli
Purification: purified to homogeneity by precipitation with ammonium sulfate (65%). After dialysis, the crude enzyme is further purified by FPLC using Superdex 200 column
Names used: LupA (sequence alignment reveals that the protein belongs to the serralysin-type metalloproteases)

Felfoeldi, G.; Marokhazi, J.; Kepiro, M.; Venekei, I. Identification of natural target proteins indicates functions of a serralysin-type metalloprotease, PrtA, in anti-immune mechanisms (2009), Appl. Environ. Microbiol., 75, 3120-3126.
Organisms: Photorhabdus luminescens
Substrates and products: beta-1,3 glucan recognition protein 2 + H2O -> ? (identified target by in vitro exposure of hemolymph to PrtA); hemocyte aggregation inhibitor protein (HAIP) + H2O -> ? (identified target by in vitro exposure of hemolymph to PrtA); including serpin-1I + H2O -> ? (identified target by in vitro exposure of hemolymph to PrtA); scolexins A + H2O -> ? (identified target by in vitro exposure of hemolymph to PrtA); scolexins B + H2O -> ? (identified target by in vitro exposure of hemolymph to PrtA); serine proteinase homolog 3 + H2O -> ? (identified target by in vitro exposure of hemolymph to PrtA); serpin-1 variants + H2O -> ? (identified target by in vitro exposure of hemolymph to PrtA, six serpin-1 variants differing in their 40- to 50-amino-acid-long C-terminal sequences are identified)
pH optimum: 8 (assay at)
Temperature optimum: assay carried out at room temperature
Cloning: recombinantly expressed in Escherichia coli
Names used: PrtA; serralysin

Oberholzer, A.E.; Bumann, M.; Hege, T.; Russo, S.; Baumann, U. Metzincins canonical methionine is responsible for the structural integrity of the zinc-binding site (2009), Biol. Chem., 390, 875-881.
Organisms: Dickeya chrysanthemi
Variants: M226A (using a resorufin-casein assay proteolytic activity decreases in the following order: M226 higher than M226L higher than M226I higher than M226H higher than M226A. The levels of secreted protein decrease in the same order, indicating some defect in synthesis and secretion or stability of the mutants); M226A/E189A (introduction of additional E189A mutation leads to a complete enzymatic inactivation since catalytic base is knocked out. This helps in purification and crystallization. Replacement of the methionine side chain results in an increasing distortion of the zinc-binding geometry, especially pronounced in the lambda2 angles of the first and third histidine of the consensus sequence. This is correlated with an increasing loss of proteolytic activity and a sharp increase of flexibility of large segments of the polypeptide chain); M226H (mutant could not be purified, using a resorufin-casein assay proteolytic activity decreases in the following order: M226 higher than M226L higher than M226I higher than M226H higher than M226A. The levels of secreted protein decrease in the same order, indicating some defect in synthesis and secretion or stability of the mutants); M226H/E189A (introduction of additional E189A mutation leads to a complete enzymatic inactivation since catalytic base is knocked out. This helps in purification and crystallization. Replacement of the methionine side chain results in an increasing distortion of the zinc-binding geometry, especially pronounced in the lambda2 angles of the first and third histidine of the consensus sequence. This is correlated with an increasing loss of proteolytic activity and a sharp increase of flexibility of large segments of the polypeptide chain); M226I (M226I possesses 50% of wild-type activity, using a resorufin-casein assay proteolytic activity decreases in the following order: M226 higher than M226L higher than M226I higher than M226H higher than M226A. The levels of secreted protein decrease in the same order, indicating some defect in synthesis and secretion or stability of the mutants); M226I/E189A (introduction of additional E189A mutation leads to a complete enzymatic inactivation since catalytic base is knocked out. This helps in purification and crystallization. Replacement of the methionine side chain results in an increasing distortion of the zinc-binding geometry, especially pronounced in the lambda2 angles of the first and third histidine of the consensus sequence. This is correlated with an increasing loss of proteolytic activity and a sharp increase of flexibility of large segments of the polypeptide chain); M226L (M226L possesses 85% of wild-type activity, using a resorufin-casein assay proteolytic activity decreases in the following order: M226 higher than M226L higher than M226I higher than M226H higher than M226A. The levels of secreted protein decrease in the same order, indicating some defect in synthesis and secretion or stability of the mutants); M226L/E189A (introduction of additional E189A mutation leads to a complete enzymatic inactivation since catalytic base is knocked out. This helps in purification and crystallization. Replacement of the methionine side chain results in an increasing distortion of the zinc-binding geometry, especially pronounced in the lambda2 angles of the first and third histidine of the consensus sequence. This is correlated with an increasing loss of proteolytic activity and a sharp increase of flexibility of large segments of the polypeptide chain); M226N (mutant could not be purified); M226N/E189A (introduction of additional E189A mutation leads to a complete enzymatic inactivation since catalytic base is knocked out. This helps in purification and crystallization. Replacement of the methionine side chain results in an increasing distortion of the zinc-binding geometry, especially pronounced in the lambda2 angles of the first and third histidine of the consensus sequence. This is correlated with an increasing loss of proteolytic activity and a sharp increase of flexibility of large segments of the polypeptide chain)
Cloning: expressed in Escherichia coli
Names used: protease C; PrtC

Massaoud, M.K.; Marokhazi, J.; Venekei, I. Enzymatic characterization of a serralysin-like metalloprotease from the entomopathogen bacterium, Xenorhabdus (2011), Biochim. Biophys. Acta, 1814, 1333-1339.
Organisms: Xenorhabdus kozodoii, Xenorhabdus kozodoii Morocco
Substrates and products: Boc-Gln-Ala-Arg-7-amido-4-methylcoumarin + H2O -> ? [Xenorhabdus kozodoii]; Boc-Leu-Ser-Thr-Arg-7-amido-4-methylcoumarin + H2O -> ? [Xenorhabdus kozodoii, Xenorhabdus kozodoii Morocco]; Boc-Val-Leu-Lys-7-amido-4-methylcoumarin + H2O -> ? [Xenorhabdus kozodoii, Xenorhabdus kozodoii Morocco]; Boc-Val-Pro-Arg-7-amido-4-methylcoumarin + H2O -> ? [Xenorhabdus kozodoii, Xenorhabdus kozodoii Morocco]; D-Ala-Leu-Lys-7-amido-4-methylcoumarin + H2O -> ? [Xenorhabdus kozodoii]; Dabcyl-Glu-Val-Tyr-Ala-Val-Glu-Ser-EDANS + H2O -> ? [Xenorhabdus kozodoii]; DL-Val-Leu-Arg-4-nitroanilide + H2O -> ? [Xenorhabdus kozodoii]; furylacryloyl-Ala-Leu-Val-Tyr + H2O -> ? [Xenorhabdus kozodoii]; furylacryloyl-Leu-Gly-Pro-Ala + H2O -> ? [Xenorhabdus kozodoii]; His-Ser-4-methoxy-2-naphthylamide + H2O -> ? [Xenorhabdus kozodoii]; His-Ser-4-methoxy-2-naphthylamide + H2O -> His-Ser + 4-methoxy-2-naphthylamine [Xenorhabdus kozodoii]; L-Ser-7-amido-4-methylcoumarin + H2O -> L-Ser + 7-amino-4-methylcoumarin [Xenorhabdus kozodoii, Xenorhabdus kozodoii Morocco]; substrate specificity, and reaction product analysis by electron-spray ionization mass spectrometry, overview. Protease B requires at least three amino acids N-terminal to the scissile bond for detectable hydrolysis. On such substrate protease B is clearly specific for positively charged residues, Arg and Lys, at the P1 substrate position and is rather permissive in the others, but Ser at P1 is preferred in the oligopeptide substrate which contained amino acids also C-terminal to the scissile bond [Xenorhabdus kozodoii, Xenorhabdus kozodoii Morocco]; N-benzyloxycarbonyl-Gly-Gly-Arg-7-amido-4-methylcoumarin + H2O -> ? [Xenorhabdus kozodoii]; Succ-Ala-Ala-Pro-Phe-thiobenzyl ester + H2O -> ? [Xenorhabdus kozodoii]; Succ-Ala-Ala-Pro-Xaa-7-amido-4-methylcoumarin + H2O -> ? [Xenorhabdus kozodoii]
Metals and ions: Co2+ (slightly activating) [Xenorhabdus kozodoii]; Cu2+ (slightly activating) [Xenorhabdus kozodoii]
Inhibitors (-): 1,10-phenanthroline (activity can be restored with the addition of Mn2+, Cu2+ and Co2+ up to 90-200% of its original value, while Zn2+ is inefficient) [Xenorhabdus kozodoii]; EDTA (inhibits the activity only partially even either after long incubation or in excess amount) [Xenorhabdus kozodoii]; Zn2+ (both the Zn2+ inhibition of protease B activity and its resistance to EDTA inhibition might be caused by an Asp in position 191 where most of the serralysins contain Asn) [Xenorhabdus kozodoii]
pH optimum: 6.5-8 [Xenorhabdus kozodoii]
Temperature optimum: 30 °C (assay at) [Xenorhabdus kozodoii]
Purification: native enzyme by two different steps of anion exchange chromatography [Xenorhabdus kozodoii]
Names used: protease B [Xenorhabdus kozodoii]; serralysin-like metalloprotease [Xenorhabdus kozodoii]

Jain, V.; Gupta, S.; Saxena, R.; Singh, R. Thermostable alkaline protease with detergent compatibility from newly isolated strain of Pseudomonas aeruginosa (2010), Indian J. Agric. Biochem., 23, 45-50.
Organisms: Pseudomonas aeruginosa
Substrates and products: casein + H2O -> ?
Metals and ions: Ca2+ (activates); Cu2+ (activates); Mn2+ (activates)
Function: the enzyme is compatible at 60°C with commercial detergents
Source tissue: cell culture (optimization of protease production, optimal at pH 8.0, 27°C, with casein)
pH optimum: 10
Temperature optimum: 60 °C
pH stability: 7-10 (stable within this range, maximum stability at pH 10.0 after 2 h)
Thermal stability: 25-40 °C (stable at 25°C, but declining activity above 40°C)
Names used: thermostable alkaline protease

Patil, U.; Chaudhari, A. Optimal production of alkaline protease from solvent-tolerant alkalophilic Pseudomonas aeruginosa MTCC 7926 (2011), Indian J. Biotechnol., 10, 329-339.
Organisms: Pseudomonas aeruginosa, Pseudomonas aeruginosa MTCC 7926
Protein: i.e. strain UH-5 [Pseudomonas aeruginosa, Pseudomonas aeruginosa MTCC 7926]
Specific activity: enzyme activity in cell cultures grown at different culture conditions, overview [Pseudomonas aeruginosa]
Localisation: extracellular (the enzyme is secreted) [Pseudomonas aeruginosa]
Source tissue: cell culture (optimization of cell culture medium ingredients for protease production, and of conditions: optimal at pH 8.0-9.0, 40°C, 0.2-0.4% Na2CO3, 0.1% phosphate, and under static conditions without agitating, overview) [Pseudomonas aeruginosa]
pH optimum: 9 [Pseudomonas aeruginosa]
Temperature optimum: 55 °C [Pseudomonas aeruginosa]
Names used: Alkaline protease [Pseudomonas aeruginosa]